Metoclopramide
Homo sapiens, Comparative Toxicogenomics Database, MeSH D008787

Metoclopramide results in decreased activity of protein:
- CYP1B1 (PMID 33814510)
- HTR3A (PMID 16041395)
- KCNH2 (PMID 15640612)

Metoclopramide results in increased secretion of protein:
- GCG, GIP (PMID 20829521)
- PRL (PMID 20530986)

Metoclopramide results in increased expression of protein:
- INS (PMID 18645345)
- LHB (PMID 2880862)
- PRL (PMID 11561213)

Metoclopramide results in decreased expression of mRNA:
- ALDH1A2 (PMID 31711903)

Metoclopramide affects the expression of protein:
- PRL (PMID 1304992)

Interactions in context:
- Metoclopramide binds to and results in decreased activity of ACHE protein (PMID 14635269)
- Metoclopramide inhibits the reaction [mipafox binds to and results in decreased activity of ACHE protein] (PMID 15052610)
- Metoclopramide inhibits the reaction [mipafox results in decreased activity of ACHE protein] (PMID 16193528)
- Metoclopramide inhibits the reaction [Paraoxon binds to and results in decreased activity of ACHE protein] (PMID 12518340)
- Metoclopramide inhibits the reaction [Paraoxon results in decreased activity of ACHE protein] (PMID 16193528)
- Metoclopramide inhibits the reaction [Apomorphine results in increased expression of AVP protein] (PMID 16575035)
- Metoclopramide inhibits the reaction [mipafox binds to and results in decreased activity of BCHE protein] (PMID 15052610)
- Metoclopramide inhibits the reaction [Paraoxon binds to and results in decreased activity of BCHE protein] (PMID 12518340)
- CYP2D6 gene polymorphism affects the metabolism of Metoclopramide (PMID 16702617)
- Metoclopramide binds to and results in decreased activity of DRD2 protein (PMID 11561213, 21175574)
- [Dexamethasone co-treated with Metoclopramide] results in decreased activity of HTR3A protein (PMID 15329590)
- [Methylprednisolone co-treated with Metoclopramide] results in decreased activity of HTR3A protein (PMID 15329590)
- Metoclopramide binds to and results in decreased activity of HTR3A protein (PMID 15329590)
- Metoclopramide inhibits the reaction [GR 65630 binds to HTR3A protein] (PMID 16041395)
- Dopamine promotes the reaction [Metoclopramide results in increased expression of INS protein] (PMID 18645345)
- Lisuride inhibits the reaction [Metoclopramide results in increased secretion of PRL protein] (PMID 386688)
- Metoclopramide results in increased expression of and results in increased secretion of PRL protein (PMID 14870917)
- Metoclopramide inhibits the reaction [SLC22A2 protein results in increased uptake of 4-(4-dimethylaminostyryl)-1-methylpyridinium] (PMID 21599003)
